RHEA:68728: 26-oxolanosterol + reduced [NADPH--hemoprotein reductase] + O2 = 3beta-hydroxy-lanosta-8, 24-dien-26-oate + oxidized [NADPH--hemoprotein reductase] + H2O + 2 H(+)

Left side:
- 26-oxolanosterol: CHEBI:178024; formula C30H48O2, charge 0; SMILES C/C(C=O)=C\CC[C@@H](C)[C@H]1CC[C@@]2(C)C3=C(CC[C@]12C)[C@@]1(C)CC[C@H](O)C(C)(C)[C@@H]1CC3
- reduced [NADPH--hemoprotein reductase]: GENERIC:11964; reactive part FMNH2 (CHEBI:57618)
- O2 [dioxygen]: CHEBI:15379; formula O2, charge 0; SMILES O=O
Right side:
- 3beta-hydroxy-lanosta-8, 24-dien-26-oate [3β-hydroxy-lanosta-8, 24-dien-26-oate]: CHEBI:178025; formula C30H47O3, charge -1; SMILES C/C(=C\CC[C@@H](C)[C@H]1CC[C@@]2(C)C3=C(CC[C@]12C)[C@@]1(C)CC[C@H](O)C(C)(C)[C@@H]1CC3)C(=O)[O-]
- oxidized [NADPH--hemoprotein reductase]: GENERIC:11965; reactive part FMN (CHEBI:58210)
- H2O [water]: CHEBI:15377; formula H2O, charge 0; SMILES O
- 2 x H(+) [hydron]: CHEBI:15378; formula H, charge 1; SMILES [H+]
Reaction SMILES (left to right): [H]C(=O)/C(C)=C/CC[C@@H](C)[C@@]1([H])CC[C@@]2(C)C3=C(CC[C@@]21C)[C@@]1(C)CC[C@H](O)C(C)(C)[C@]1([H])CC3.CC1=C(C)C=C2C(=C1)NC1=C(NC(=O)NC1=O)N2C[C@H](O)[C@H](O)[C@H](O)COP(=O)([O-])[O-].O=O>>[H][C@@]12CCC3=C(CC[C@@]4(C)[C@@]3(C)CC[C@]4([H])[C@H](C)CC/C=C(\C)C(=O)[O-])[C@@]1(C)CC[C@H](O)C2(C)C.CC1=C(C)C=C2C(=C1)/N=C1/C(=O)[N-]C(=O)N=C1N2C[C@H](O)[C@H](O)[C@H](O)COP(=O)([O-])[O-].[H]O[H].[H+].[H+]
Status: approved, chemically balanced.

Enzymes curated in Swiss-Prot (1 proteins, 1 organisms):
- Ganoderma lucidum (Ling zhi medicinal fungus) (Bracket fungus): CYP5150L8, Ganoderic acid synthetase CYP5150L8 (A0A2R4SBW0; physiological direction left-to-right; experimental; PMID:29476632)

Literature: PMID:29476632
